EC 2.7.10.1: receptor protein-tyrosine kinase (BRENDA) (part 9 of 17)

Benter, I.F.; Juggi, J.S.; Khan, I.; Yousif, M.H.M.; Canatan, H.; Akhtar, S. Signal transduction mechanisms involved in cardiac preconditioning: role of Ras-GTPase, Ca2+/calmodulin-dependent protein kinase II and epidermal growth factor receptor (2005), Mol. Cell. Biochem., 268, 175-183.
Organisms: Rattus norvegicus
Protein: male Wistar rats
Natural substrates and products: the enzyme epidermal growth factor receptor tyrosine kinase is involved in signal transduction in cardiac preconditioning, mechanisms, enzyme inhibition is cardioprotective
Inhibitors (-): AG1478 (inhibition of epidermal growth factor receptor tyrosine kinase); FPT III (inhibition of epidermal growth factor receptor tyrosine kinase); genistein (inhibition of epidermal growth factor receptor tyrosine kinase); KN93 (inhibition of epidermal growth factor receptor tyrosine kinase)
Source tissue: heart; ventriculus (left)
Names used: EGFR tyrosine kinase; epidermal growth factor receptor tyrosine kinase

Schmidt-Arras, D.E.; Bohmer, A.; Markova, B.; Choudhary, C.; Serve, H.; Bohmer, F.D. Tyrosine phosphorylation regulates maturation of receptor tyrosine kinases (2005), Mol. Cell. Biol., 25, 3690-3703.
Organisms: Homo sapiens
Natural substrates and products: ATP + a [protein]-L-tyrosine -> ADP + a [protein]-L-tyrosine phosphate (FLT-3 is involved in signal transduction, mechanisms)
Substrates and products: ATP + a [protein]-L-tyrosine -> ADP + a [protein]-L-tyrosine phosphate
Cofactors: ATP
Inhibitors (-): AG1296 (FLT-3 inhibitor treatment results in formation of larger amounts of the mature 150 kDa form of mutant FLT-3 ITD); SU11248 (FLT-3 inhibitor treatment results in formation of larger amounts of the mature 150 kDa form of mutant FLT-3 ITD)
Localisation: membrane
Post-translational modification: glycoprotein (FLT-3 and FLT-3 ITD are high-mannose-type glycoproteins); phosphoprotein (tyrosine autophosphorylation regulates maturation of the FLT-3 RTK and of PDGFbeta receptor)
Variants: K634A (site-directed mutagenesis PDGFbeta receptor tyrosine kinase, results in impaired tyrosine autophosphorylation and maturation, as well as loss of kinase activity); K644A (site-directed mutagenesis of juxtamembrane tandem mutagenic construct of FLT-3 RTK and of wild-type FLT-3 RTK, maturation of the mutants by glycosylation and phosphorylation is impaired, altered localization compaired to the wild-type enzyme, overview); construction of FLT-3 with a tandem repeat of the juxtamembrane, termed FLT-3 ITD RTK, showing impaired maturation during recombinant expression in MV4-11 cells, the mutation alters enzyme interactions with other proteins, e.g. heat shock proteins, overview
Subunits: x * 130000, recombinant FLT-3 ITD mutant, SDS-PAGE, x * 150000, recombinant wild-type FLT-3, SDS-PAGE
Molecular weight: 130000 Da (x * 130000, recombinant FLT-3 ITD mutant, SDS-PAGE, x * 150000, recombinant wild-type FLT-3, SDS-PAGE); 150000 Da (x * 130000, recombinant FLT-3 ITD mutant, SDS-PAGE, x * 150000, recombinant wild-type FLT-3, SDS-PAGE)
Cloning: expression of wild-type FLT-3 and mutant FLT-3 ITD in HEK293 cells, expression of hemagglutinin-tagged wild-type FLT-3, containing an ER-targeting sequence, in THP-1 cells, expression of hemagglutinin-tagged or EGFP-tagged, connected via a six-glycine-linker, FLT-3 in COS-7 cells
Names used: FLT-3; fms-like tyrosine kinase 3; receptor tyrosine kinase; RTK

South, S.L.; Nichols, R.; Montie, T.C. Tyrosine kinase activity in Pseudomonas aeruginosa (1994), Mol. Microbiol., 12, 903-910.
Organisms: Pseudomonas aeruginosa
Substrates and products: ATP + [flagellin]-L-tyrosine -> ADP + [flagellin]-L-tyrosine phosphate; poly(Glu:Tyr) + ATP -> ADP + ?
Inhibitors (-): HgCl2 (0.2 mM, 51% inhibition); NEM

Hupfeld, C.J.; Olefsky, J.M. Regulation of receptor tyrosine kinase signaling by GRKs and beta-arrestins (2007), Annu. Rev. Physiol., 69, 561-577.
Organisms: Homo sapiens, Mus musculus, Rattus norvegicus
Natural substrates and products: ATP + a [protein]-L-tyrosine -> ADP + a [protein]-L-tyrosine phosphate [Homo sapiens]
Cofactors: ATP [Homo sapiens]
Source tissue: adipocyte [Rattus norvegicus]; MEF cell [Mus musculus]
Cloning: expressed in Rattus norvegicus fibroblasts [Homo sapiens]
Names used: IGF-1R tyrosine kinase [Mus musculus]; insulin receptor [Homo sapiens, Rattus norvegicus]

Kumar, P.; Ferns, M.J.; Meizel, S. Identification of agrinSN isoform and muscle-specific receptor tyrosine kinase (MuSK) [corrected] in sperm (2006), Biochem. Biophys. Res. Commun., 342, 522-528.
Organisms: Homo sapiens, Mus musculus
Cofactors: ATP [Homo sapiens]
Source tissue: sperm [Mus musculus]; sperm (in the flagellar mid-piece of sperm) [Homo sapiens]; testis [Mus musculus]
Molecular weight: 66000 Da (SDS-PAGE) [Mus musculus, Homo sapiens]
Purification: conotoxin IMI Sepharose affinity chromatography [Mus musculus, Homo sapiens]
Names used: muscle-specific receptor tyrosine kinase [Mus musculus, Homo sapiens]; MuSK [Mus musculus, Homo sapiens]

Cote, M.; Miller, A.D.; Liu, S.L. Human RON receptor tyrosine kinase induces complete epithelial-to-mesenchymal transition but causes cellular senescence (2007), Biochem. Biophys. Res. Commun., 360, 219-225.
Organisms: Homo sapiens
Cofactors: ATP
Cloning: expressed in Madin-Darby canine kidney epithelial cells
Names used: recepteur d'origine nantais receptor tyrosine kinase; RON receptor tyrosine kinase

Li, E.; Hristova, K. Role of receptor tyrosine kinase transmembrane domains in cell signaling and human pathologies (2006), Biochemistry, 45, 6241-6251.
Organisms: Homo sapiens
Variants: A391E (the mutation is linked to Crouzon syndrome with acanthosis nigricans and bladder cancer); C379R (the mutation is linked to osteoglophonic dysplasia); G370C (the mutation is linked to thanatophoric dysplasia I and bladder cancer); G375C (the mutation is linked to achondroplasia, the most common form of human dwarfism); G380R (the mutation is linked to achondroplasia with acanthosis nigricans); G380R (the mutation is linked to achondroplasia, the most common form of human dwarfism); G382D (the mutation is linked to multiple myeloma); G388R (the mutation is linked to tumor progression); I654V (the mutation is linked to increased risk of breast cancer); S371C (the mutation is linked to thanatophoric dysplasia I); S372C (the mutation is linked to Beare-Stevenson cutis gyrata syndrome); T373C (the mutation is linked to thanatophoric dysplasia I and bladder cancer); V381E (the mutation is linked to hypochondroplasia); Y372C (the mutation is linked to osteoglophonic dysplasia); Y375C (the mutation is linked to Beare-Stevenson cutis gyrata syndrome)
Names used: ErbB2; FGFR1; FGFR2; FGFR3; FGFR4; receptor tyrosine kinase; RTK

Ballard, P.; Barlaam, B.C.; Bradbury, R.H.; Dishington, A.; Hennequin, L.F.; Hickinson, D.M.; Hollingsworth, I.M.; Kettle, J.G.; Klinowska, T.; Ogilvie, D.J.; Pearson, S.E.; Scott, J.S.; Suleman, A.; Whittaker, R.; Williams, E.J.; Wood, R.; Wright, L. Neutral 5-substituted 4-anilinoquinazolines as potent, orally active inhibitors of erbB2 receptor tyrosine kinase (2007), Bioorg. Med. Chem. Lett., 17, 6326-6329.
Organisms: Mus musculus
Inhibitors (-): (R)-2-(2-[[(4-[[3-chloro-4-(pyridin-2-ylmethoxy)phenyl]amino]quinazolin-5-yl)oxy]methyl]pyrrolidin-1-yl)-2-oxoethanol (IC50: 97 nM; IC50: less than 2 nM); (R)-N-[2-[(4-[[3-chloro-4-(pyridin-2-ylmethoxy)phenyl]amino]quinazolin-5-yl)oxy]-1-methylethyl]-2-hydroxyacetamide (IC50: 3 nM; IC50: less than 2 nM); (R)-N-[2-[(4-[[3-chloro-4-(pyridin-2-ylmethoxy)phenyl]amino]quinazolin-5-yl)oxy]propyl]-2-hydroxyacetamide (IC50: 2 nM; IC50: less than 2 nM); (S)-2-(2-[[(4-[[3-chloro-4-(pyridin-2-ylmethoxy)phenyl]amino]quinazolin-5-yl)oxy]methyl]pyrrolidin-1-yl)-2-oxoethanol (IC50: 2 nM; IC50: 327 nM); (S)-N-[2-[(4-[[3-chloro-4-(pyridin-2-ylmethoxy)phenyl]amino]quinazolin-5-yl)oxy]-1-methylethyl]-2-hydroxyacetamide (IC50: 19 nM; IC50: 2580 nM); (S)-N-[2-[(4-[[3-chloro-4-(pyridin-2-ylmethoxy)phenyl]amino]quinazolin-5-yl)oxy]propyl]-2-hydroxyacetamide (IC50: 191 nM; IC50: 22 nM); N-[2-[(4-[[3-chloro-4-(pyridin-2-ylmethoxy)phenyl]amino]quinazolin-5-yl)oxy]ethyl]-2-hydroxyacetamide (IC50: 35 nM, potent, orally active inhibitor when co-administered with the cytochrome P450 inhibitor 1-aminobenzotriazole; IC50: 4 nM, potent, orally active inhibitor when co-administered with the cytochrome P450 inhibitor 1-aminobenzotriazole)
IC50: 0.000002 mM for (R)-N-[2-[(4-[[3-chloro-4-(pyridin-2-ylmethoxy)phenyl]amino]quinazolin-5-yl)oxy]propyl]-2-hydroxyacetamide (IC50: 2 nM); 0.000002 mM for (S)-2-(2-[[(4-[[3-chloro-4-(pyridin-2-ylmethoxy)phenyl]amino]quinazolin-5-yl)oxy]methyl]pyrrolidin-1-yl)-2-oxoethanol (IC50: 2 nM); 0.000002 mM for (R)-N-[2-[(4-[[3-chloro-4-(pyridin-2-ylmethoxy)phenyl]amino]quinazolin-5-yl)oxy]-1-methylethyl]-2-hydroxyacetamide (IC50: less than 2 nM); 0.000002 mM for (R)-N-[2-[(4-[[3-chloro-4-(pyridin-2-ylmethoxy)phenyl]amino]quinazolin-5-yl)oxy]propyl]-2-hydroxyacetamide (IC50: less than 2 nM); 0.000002 mM for (R)-2-(2-[[(4-[[3-chloro-4-(pyridin-2-ylmethoxy)phenyl]amino]quinazolin-5-yl)oxy]methyl]pyrrolidin-1-yl)-2-oxoethanol (IC50: less than 2 nM); 0.000003 mM for (R)-N-[2-[(4-[[3-chloro-4-(pyridin-2-ylmethoxy)phenyl]amino]quinazolin-5-yl)oxy]-1-methylethyl]-2-hydroxyacetamide (IC50: 3 nM); 0.000004 mM for N-[2-[(4-[[3-chloro-4-(pyridin-2-ylmethoxy)phenyl]amino]quinazolin-5-yl)oxy]ethyl]-2-hydroxyacetamide (IC50: 4 nM, potent, orally active inhibitor when co-administered with the cytochrome P450 inhibitor 1-aminobenzotriazole); 0.000019 mM for (S)-N-[2-[(4-[[3-chloro-4-(pyridin-2-ylmethoxy)phenyl]amino]quinazolin-5-yl)oxy]-1-methylethyl]-2-hydroxyacetamide (IC50: 19 nM); 0.000022 mM for (S)-N-[2-[(4-[[3-chloro-4-(pyridin-2-ylmethoxy)phenyl]amino]quinazolin-5-yl)oxy]propyl]-2-hydroxyacetamide (IC50: 22 nM); 0.000035 mM for N-[2-[(4-[[3-chloro-4-(pyridin-2-ylmethoxy)phenyl]amino]quinazolin-5-yl)oxy]ethyl]-2-hydroxyacetamide (IC50: 35 nM, potent, orally active inhibitor when co-administered with the cytochrome P450 inhibitor 1-aminobenzotriazole); 0.000097 mM for (R)-2-(2-[[(4-[[3-chloro-4-(pyridin-2-ylmethoxy)phenyl]amino]quinazolin-5-yl)oxy]methyl]pyrrolidin-1-yl)-2-oxoethanol (IC50: 97 nM); 0.000191 mM for (S)-N-[2-[(4-[[3-chloro-4-(pyridin-2-ylmethoxy)phenyl]amino]quinazolin-5-yl)oxy]propyl]-2-hydroxyacetamide (IC50: 191 nM); 0.000327 mM for (S)-2-(2-[[(4-[[3-chloro-4-(pyridin-2-ylmethoxy)phenyl]amino]quinazolin-5-yl)oxy]methyl]pyrrolidin-1-yl)-2-oxoethanol (IC50: 327 nM); 0.00258 mM for (S)-N-[2-[(4-[[3-chloro-4-(pyridin-2-ylmethoxy)phenyl]amino]quinazolin-5-yl)oxy]-1-methylethyl]-2-hydroxyacetamide (IC50: 2580 nM)
Names used: Egfr; erbB2 receptor tyrosine kinase

Corbacioglu, S.; Kilic, M.; Westhoff, M.A.; Reinhardt, D.; Fulda, S.; Debatin, K.M. Newly identified c-KIT receptor tyrosine kinase ITD in childhood AML induces ligand-independent growth and is responsive to a synergistic effect of imatinib and rapamycin (2006), Blood, 108, 3504-3513.
Organisms: Homo sapiens
Inhibitors (-): imatinib (IC50: 30 nM); Rapamycin (IC50: 3 nM)
IC50: 0.000003 mM for Rapamycin (IC50: 3 nM); 0.00003 mM for imatinib (IC50: 30 nM)
Source tissue: myeloblast
Cloning: expressed in Ba/F3 cells
Names used: KIT

Bernstein, H.G.; Lendeckel, U.; Bertram, I.; Bukowska, A.; Kanakis, D.; Dobrowolny, H.; Stauch, R.; Krell, D.; Mawrin, C.; Budinger, E.; Keilhoff, G.; Bogerts, B. Localization of neuregulin-1alpha (heregulin-alpha) and one of its receptors, ErbB-4 tyrosine kinase, in developing and adult human brain (2006), Brain Res. Bull., 69, 546-559.
Organisms: Homo sapiens, Rattus norvegicus
Source tissue: brain [Rattus norvegicus]; brain cortex [Homo sapiens]; cerebellum [Homo sapiens, Rattus norvegicus]; hypothalamus [Homo sapiens, Rattus norvegicus]; neocortex [Rattus norvegicus]
Names used: ErbB-4 tyrosine kinase [Homo sapiens, Rattus norvegicus]

Camp, E.R.; Yang, A.; Gray, M.J.; Fan, F.; Hamilton, S.R.; Evans, D.B.; Hooper, A.T.; Pereira, D.S.; Hicklin, D.J.; Ellis, L.M. Tyrosine kinase receptor RON in human pancreatic cancer: expression, function, and validation as a target (2007), Cancer, 109, 1030-1039.
Organisms: Homo sapiens
Source tissue: AsPC-1 cell; BxPC-3 cell; CFPAC-1 cell; HPAF-2 cell; MiaPaCa-2 cell; PANC-1 cell; pancreatic cancer cell line (HS7665 cell)
Names used: tyrosine kinase receptor RON

Lu, Y.; Yao, H.P.; Wang, M.H. Multiple variants of the RON receptor tyrosine kinase: Biochemical properties, tumorigenic activities, and potential drug targets (2007), Cancer Lett., 257, 157-164.
Organisms: Homo sapiens
Inhibitors (-): PF-2341066 (IC50: 0.002 mM); PHA-665752 (IC50: 0.0009 mM)
IC50: 0.0009 mM for PHA-665752 (IC50: 0.0009 mM); 0.002 mM for PF-2341066 (IC50: 0.002 mM)
Source tissue: breast cancer cell; colonic cancer cell; lung adenocarcinoma cell; pancreatic cancer cell; skin cancer cell; thyroid cancer cell; urinary bladder cancer cell
Subunits: heterodimer (1 * 145000 + 1 * 40000)
Molecular weight: 40000 Da (1 * 145000 + 1 * 40000); 145000 Da (1 * 145000 + 1 * 40000)
Names used: RON receptor tyrosine kinase; Stem cell-derived tyrosine kinase; STK

Carey, K.D.; Garton, A.J.; Romero, M.S.; Kahler, J.; Thomson, S.; Ross, S.; Park, F.; Haley, J.D.; Gibson, N.; Sliwkowski, M.X. Kinetic analysis of epidermal growth factor receptor somatic mutant proteins shows increased sensitivity to the epidermal growth factor receptor tyrosine kinase inhibitor, erlotinib (2006), Cancer Res., 66, 8163-8171.
Organisms: Homo sapiens
Natural substrates and products: ATP + poly(Glu:Tyr) -> ADP + poly(Glu:Tyr) phosphate
Cofactors: ATP
Inhibitors (-): erlotinib
Ki: 0.0000033 mM for erlotinib (deletion mutant enzyme DELTA746-750); 0.00000625 mM for erlotinib (mutant enzyme L858R); 0.0000175 mM for erlotinib (wild type enzyme); 0.0000487 mM for erlotinib (mutant enzyme L861Q)
KM: 0.0011 mM for ATP (mutant enzyme L861Q); 0.005 mM for ATP (wild type enzyme); 0.0109 mM for ATP (mutant enzyme L858R); 0.129 mM for ATP (deletion mutant enzyme DELTA746-750)
Variants: DELTA746-750 (the in-frame deletion mutant is active but exhibits a higher KM for ATP and a lower Ki for erlotinib relative to the wild-type receptor); L858R (mutant is active but exhibits a higher KM for ATP and a lower Ki for erlotinib relative to the wild-type receptor); L861Q (comparable activity to the wild-type receptor)
Cloning: expressed in NR6 cells
Names used: Egfr; epidermal growth factor receptor tyrosine kinase inhibitor; erlotinib

Thomas, R.M.; Toney, K.; Fenoglio-Preiser, C.; Revelo-Penafiel, M.P.; Hingorani, S.R.; Tuveson, D.A.; Waltz, S.E.; Lowy, A.M. The RON receptor tyrosine kinase mediates oncogenic phenotypes in pancreatic cancer cells and is increasingly expressed during pancreatic cancer progression (2007), Cancer Res., 67, 6075-6082.
Organisms: Homo sapiens, Mus musculus
Natural substrates and products: ATP + a [protein]-L-tyrosine -> ADP + a [protein]-L-tyrosine phosphate [Mus musculus, Homo sapiens]
Cofactors: ATP [Mus musculus, Homo sapiens]
Source tissue: AsPC-1 cell [Homo sapiens]; BxPC-3 cell [Homo sapiens]; CAPAN-1 cell [Homo sapiens]; HPAF-2 cell [Homo sapiens]; HS766T cell [Homo sapiens]; MiaPaCa-2 cell [Homo sapiens]; PANC-1 cell [Homo sapiens]; pancreatic cancer cell line [Mus musculus, Homo sapiens]; pancreatic cancer cell line (4964LM cell) [Mus musculus]; pancreatic cancer cell line (4964PDA cell) [Mus musculus]; pancreatic cancer cell line (5143LM cell) [Mus musculus]; pancreatic cancer cell line (5143PDA cell) [Mus musculus]; PanIN cell [Mus musculus]
Subunits: heterodimer (1 * 150000 + 1 * 35000) [Mus musculus, Homo sapiens]
Molecular weight: 35000 Da (1 * 150000 + 1 * 35000) [Mus musculus, Homo sapiens]; 150000 Da (1 * 150000 + 1 * 35000) [Mus musculus, Homo sapiens]
Names used: recepteur d'origine nantais receptor tyrosine kinase [Mus musculus, Homo sapiens]; RON receptor tyrosine kinase [Mus musculus, Homo sapiens]

Schlessinger, J.; Lemmon, M.A. Nuclear signaling by receptor tyrosine kinases: the first robin of spring (2006), Cell, 127, 45-48.
Organisms: Homo sapiens
Source tissue: neuron
Names used: ErbB4 receptor; receptor tyrosine kinase; RTK

Bazigou, E.; Apitz, H.; Johansson, J.; Loren, C.E.; Hirst, E.M.; Chen, P.L.; Palmer, R.H.; Salecker, I. Anterograde Jelly belly and Alk receptor tyrosine kinase signaling mediates retinal axon targeting in Drosophila (2007), Cell, 128, 961-975.
Organisms: Drosophila melanogaster
Source tissue: optic lobe
Names used: ALK; Anaplastic lymphoma kinase

Niemann, H.H.; Jaeger, V.; Butler, P.J.; van den Heuvel, J.; Schmidt, S.; Ferraris, D.; Gherardi, E.; Heinz, D.W. Structure of the human receptor tyrosine kinase met in complex with the Listeria invasion protein InlB (2007), Cell, 130, 235-246.
Organisms: Homo sapiens
Protein: MET (P08581)
Crystal structure: sitting drop vapour diffusion method using 16.5% PEG 1500, 4.4% MPD, 0.1 M Tris, pH 8.5
Cloning: expressed in CHO Lec cells
Purification: Ni-NTA superflow chromatography, MonoS chromatography, and Superdex200 HR 10/30 gel filtration
Names used: MET; receptor tyrosine kinase

Mehdi, M.Z.; Azar, Z.M.; Srivastava, A.K. Role of receptor and nonreceptor protein tyrosine kinases in H2O2-induced PKB and ERK1/2 signaling (2007), Cell Biochem. Biophys., 47, 1-10.
Organisms: Homo sapiens, Rattus norvegicus, Sus scrofa
Activators (+): hydrogen peroxide [Homo sapiens]; reactive oxygen species [Rattus norvegicus]
Inhibitors (-): 3-bromo-5-t-butyl-4-hydroxy-benzylidenemalonitrile [Sus scrofa]; 4-(3-chloroanilino)-6,7-dimethoxyquinazoline [Homo sapiens]; 4-amino-1-tert-butyl-3-(1'-naphthyl)pyrazolo[3,4-d]pyrimidine [Homo sapiens]; 4-amino-5-(4-chlorophenyl)-7-(t-butyl)pyrazolo[3,4-d]pyrimidine [Homo sapiens]; 6,7-dimethyl-2-phenylquinoxaline [Rattus norvegicus]
Source tissue: epithelium [Homo sapiens]; fibroblast [Rattus norvegicus]; heart [Sus scrofa]; mesenteric artery [Homo sapiens]; muscle [Homo sapiens]; smooth muscle [Sus scrofa]; thoracic aorta [Rattus norvegicus]; vascular smooth muscle cell [Homo sapiens]
Names used: C-SRC [Homo sapiens]; Egfr [Homo sapiens]; epidermal growth factor receptor kinase [Homo sapiens]; IGF-1R [Sus scrofa]; insulin-like growth factor-1 receptor kinase [Sus scrofa]; PDGF receptor [Rattus norvegicus]; PDGFR [Rattus norvegicus]; platelet-derived growth factor receptor kinase [Rattus norvegicus]; proline-rich tyrosinekinase [Homo sapiens]; Pyk-2 [Homo sapiens]

Hussein, M.R. Expression of KIT receptor tyrosine kinase protein in normal human skin: preliminary observations (2007), Cell Biol. Int., 31, 748-751.
Organisms: Homo sapiens
Source tissue: keratinocyte; mast cell; melanocyte; KIT protein expression is absent in stratum spinosum, stratum granulosum, stratum corneum, blood vessels and arrector pili muscles; sebaceous gland; skin; sweat gland
Names used: KIT receptor tyrosine kinase

Tyndall, S.J.; Walikonis, R.S. The receptor tyrosine kinase Met and its ligand hepatocyte growth factor are clustered at excitatory synapses and can enhance clustering of synaptic proteins (2006), Cell Cycle, 5, 1560-1568.
Organisms: Homo sapiens
Activators (+): hepatocyte growth factor
Localisation: synapse (excitatory synapse)
Source tissue: hippocampus; neuron
Names used: MET

Ingram, J.L.; Bonner, J.C. EGF and PDGF receptor tyrosine kinases as therapeutic targets for chronic lung diseases (2006), Curr. Mol. Med., 6, 409-421.
Organisms: Rattus norvegicus
Activators (+): hydrogen peroxide
Inhibitors (-): AG1296 (selective inhibitor); AG1478; imatinib; ZD1839 (selective inhibitor)
Source tissue: alveolar macrophage; epithelial cell; fibroblast; mast cell; mesenchyme; myofibroblast; smooth muscle
Application: medicine (therapeutic targets for chronic lung diseases)
Names used: EFR; EGF receptor tyrosine kinase; ERBB1; PDGF receptor tyrosine kinase; PDGFR

Hubbard, S.R.; Miller, W.T. Receptor tyrosine kinases: mechanisms of activation and signaling (2007), Curr. Opin. Cell Biol., 19, 117-123.
Organisms: Drosophila melanogaster, Homo sapiens
Natural substrates and products: ATP + a [protein]-L-tyrosine -> ADP + a [protein]-L-tyrosine phosphate [Homo sapiens]
Cofactors: ATP [Homo sapiens]
Inhibitors (-): herceptin [Homo sapiens]; PD168393 [Homo sapiens]
Source tissue: breast carcinoma cell [Homo sapiens]
Names used: ErbB2 [Homo sapiens]; ERK [Drosophila melanogaster]; receptor tyrosine kinase [Homo sapiens]; RTK [Homo sapiens]

Hafizi, S.; Dahlbaeck, B. Gas6 and protein S. Vitamin K-dependent ligands for the Axl receptor tyrosine kinase subfamily (2006), FEBS J., 273, 5231-5244.
Organisms: Homo sapiens, Rattus norvegicus
Activators (+): Gas6 [Homo sapiens, Rattus norvegicus]; protein S [Homo sapiens, Rattus norvegicus]
Source tissue: blood [Homo sapiens]; bone marrow [Homo sapiens]; brain [Homo sapiens]; endothelial cell [Homo sapiens]; kidney [Homo sapiens, Rattus norvegicus]; monocyte [Homo sapiens]; not in normal B and T lymphocytes [Homo sapiens]; neointima [Rattus norvegicus]; osteoblast [Homo sapiens]; ovary [Homo sapiens]; pulmonary artery endothelial cell [Homo sapiens]; testis [Homo sapiens]
Variants: R844C less stable and active than the wild-type enzyme [Homo sapiens]
Names used: Axl [Homo sapiens, Rattus norvegicus]; Brt [Homo sapiens]; C-mer [Homo sapiens]; DTK [Homo sapiens]; Mer [Homo sapiens]; receptor tyrosine kinase [Homo sapiens, Rattus norvegicus]; Rse [Homo sapiens]; Sky [Homo sapiens]; Tif [Homo sapiens]; Tyro 3 [Homo sapiens]

Vernersson, E.; Khoo, N.K.; Henriksson, M.L.; Roos, G.; Palmer, R.H.; Hallberg, B. Characterization of the expression of the ALK receptor tyrosine kinase in mice (2006), Gene Expr. Patterns, 6, 448-461.
Organisms: Mus musculus
Source tissue: brain; central nervous system; esophagus (in tissue surrounding the esophagus); eye; midgut; not in the hindgut; nasal epithelium; olfactory nerve; ovary; skin; stomach; testis; tongue
Names used: ALK receptor tyrosine kinase; Anaplastic lymphoma kinase

Edling, C.E.; Hallberg, B. c-Kit - A hematopoietic cell essential receptor tyrosine kinase (2007), Int. J. Biochem. Cell Biol., 39, 1995-1998.
Organisms: Homo sapiens
Natural substrates and products: ATP + a [protein]-L-tyrosine -> ADP + a [protein]-L-tyrosine phosphate
Cofactors: ATP
Inhibitors (-): imatinib mesylate (potent inhibitor); phosphotyrosyl phosphatase Shp1 (Shp1 binds to c-Kit at Y570 and acts by dephosphorylating the receptor directly, or inhibits c-Kit signalling indirectly by dephosphorylating other receptor-associated protein-tyrosine kinases); Protein kinase C (subsequently phosphorylates c-Kit on specific serine residues leading to negative regulation of c-Kit activation); STI571 (commercial Gleevec/Glivec, specific inhibitor)
Source tissue: hematopoietic stem cell; mast cell
Names used: c-kit; c-Kit RTK; CD117; stem cell factor receptor

Rees, K.A.; Singh, H.; Brindle, N.P. The receptor tyrosine kinase Tie1 is expressed and activated in epithelial tumour cell lines (2007), Int. J. Oncol., 31, 893-897.
Organisms: Homo sapiens
Natural substrates and products: ATP + a [protein]-L-tyrosine -> ADP + a [protein]-L-tyrosine phosphate
Cofactors: ATP
Activators (+): angiopoietin-1
Source tissue: Caco-2 cell; HCT-15 cell; MCF-7 cell; MDA-MB-231 cell; MDA-MB-436 cell; SW-480 cell
Molecular weight: 145000 Da (SDS-PAGE)
Names used: receptor tyrosine kinase; Tie1

McGarrigle, D.; Shan, D.; Yang, S.; Huang, X.Y. Role of tyrosine kinase Csk in G protein-coupled receptor- and receptor tyrosine kinase-induced fibroblast cell migration (2006), J. Biol. Chem., 281, 10583-10588.
Organisms: Mus musculus
Source tissue: fibroblast; MEF cell
Variants: D314N (no activity); R318A (no activity)
Names used: Csk

Tanos, B.; Pendergast, A.M. Abl tyrosine kinase regulates endocytosis of the epidermal growth factor receptor (2006), J. Biol. Chem., 281, 32714-32723.
Organisms: Homo sapiens
Natural substrates and products: ATP + a [protein]-L-tyrosine -> ADP + a [protein]-L-tyrosine phosphate
Cofactors: ATP
Inhibitors (-): AbI kinase (activated Abl kinase phosphorylates the EGFR at specific sites and uncouples the receptor from ligand-mediated internalization); dynamin K44A (reduces EGFR internalization to 40%)
Source tissue: HEK-293T cell
Names used: Egfr; epidermal growth factor receptor

Tapinos, N.; Ohnishi, M.; Rambukkana, A. ErbB2 receptor tyrosine kinase signaling mediates early demyelination induced by leprosy bacilli (2006), Nat. Med., 12, 961-966.
Organisms: Homo sapiens, Mus musculus, Rattus norvegicus
Natural substrates and products: ATP + a [protein]-L-tyrosine -> ADP + a [protein]-L-tyrosine phosphate [Mus musculus, Homo sapiens, Rattus norvegicus]
Cofactors: ATP [Mus musculus, Homo sapiens, Rattus norvegicus]
Inhibitors (-): herceptin [Homo sapiens, Mus musculus, Rattus norvegicus]; PKI-166 [Homo sapiens, Mus musculus]; PKI-166 (0.5 mM/kg body weight) [Rattus norvegicus]
Source tissue: Schwann cell [Mus musculus, Homo sapiens, Rattus norvegicus]
Molecular weight: 120000 Da (SDS-PAGE) [Mus musculus, Homo sapiens, Rattus norvegicus]
Names used: erbB2 receptor tyrosine kinase [Mus musculus, Homo sapiens, Rattus norvegicus]

Li, L.; Su, Y.; Zhao, C.; Zhao, H.; Liu, G.; Wang, J.; Xu, Q. The role of Ret receptor tyrosine kinase in dopaminergic neuron development (2006), Neuroscience, 142, 391-400.
Organisms: Rattus norvegicus
Source tissue: midbrain
Names used: Ret receptor tyrosine kinase

Yoon, S.J.; Nakayama, K.; Hikita, T.; Handa, K.; Hakomori, S.I. Epidermal growth factor receptor tyrosine kinase is modulated by GM3 interaction with N-linked GlcNAc termini of the receptor (2006), Proc. Natl. Acad. Sci. USA, 103, 18987-18991.
Organisms: Homo sapiens
Inhibitors (-): ganglioside GM3 (0.062 mM, significant inhibition)
Source tissue: A-431 cell
Molecular weight: 170000 Da (SDS-PAGE)
Names used: Egfr; epidermal growth factor receptor tyrosine kinase

Lentsch, A.B.; Pathrose, P.; Kader, S.; Kuboki, S.; Collins, M.H.; Waltz, S.E. The Ron receptor tyrosine kinase regulates acute lung injury and suppresses nuclear factor kappaB activation (2007), Shock, 27, 274-280.
Organisms: Mus musculus
Source tissue: lung
Names used: RON receptor tyrosine kinase

Ewan, L.C.; Jopling, H.M.; Jia, H.; Mittar, S.; Bagherzadeh, A.; Howell, G.J.; Walker, J.H.; Zachary, I.C.; Ponnambalam, S. Intrinsic tyrosine kinase activity is required for vascular endothelial growth factor receptor 2 ubiquitination, sorting and degradation in endothelial cells (2006), Traffic, 7, 1270-1282.
Organisms: Homo sapiens
Natural substrates and products: ATP + a [protein]-L-tyrosine -> ADP + a [protein]-L-tyrosine phosphate
Cofactors: ATP
Inhibitors (-): SU5416 (selective inhibitor)
Source tissue: endothelial cell; HEK-293T cell
Names used: Flk-1; KDR/fetal liver kinase-1; vascular endothelial growth factor receptor 2; VEGFR2/kinase domain region

Mason, J.M.; Morrison, D.J.; Basson, M.A.; Licht, J.D. Sprouty proteins: multifaceted negative-feedback regulators of receptor tyrosine kinase signaling (2006), Trends Cell Biol., 16, 45-54.
Organisms: Drosophila melanogaster, Homo sapiens, Mus musculus
Natural substrates and products: ATP + a [protein]-L-tyrosine -> ADP + a [protein]-L-tyrosine phosphate [Drosophila melanogaster, Mus musculus, Homo sapiens]
Cofactors: ATP [Drosophila melanogaster, Mus musculus, Homo sapiens]
Inhibitors (-): Spry protein [Drosophila melanogaster, Homo sapiens, Mus musculus]
Source tissue: lung [Mus musculus]
Names used: Egfr [Drosophila melanogaster, Mus musculus, Homo sapiens]; epidermal growth factor receptor [Drosophila melanogaster, Mus musculus, Homo sapiens]

Zeren, T.; Inan, S.; Seda Vatansever, H.; Ekerbicer, N.; Sayhan, S. Significance of tyrosine kinase activity on malign transformation of ovarian tumors: a comparison between EGF-R and TGF-alpha (2008), Acta Histochem., 110, 256-263.
Organisms: Homo sapiens
Localisation: cytoplasm (invasive cancers); membrane (borderline tumors and invasive cancers)
Source tissue: epithelium; ovary cancer cell (EGF-R is moderately present in serous and mucinous borderline tumors and increases in adenocarcinomas, whereas TGF-alpha is moderately present)
Application: medicine (EGF-R may be a more useful marker than TGF-alpha in epithelial ovarian tumors. Increased EGF-R immunoreactivtiy in tumors with greater malignant potential, indicating that EGF-R may be a suitable target for more effective therapeutic approaches to ovarian carcinoma)
Names used: EGF-R; epidermal growth factor-receptor; receptor tyrosine kinase

Wagh, P.K.; Peace, B.E.; Waltz, S.E. Met-related receptor tyrosine kinase Ron in tumor growth and metastasis (2008), Adv. Cancer Res., 100, 1-33.
Organisms: Bos taurus, Canis lupus, Equus caballus, Gallus gallus, Homo sapiens, Macaca mulatta, Mus musculus, Rattus norvegicus, Strongylocentrotus purpuratus, Takifugu rubripes
Activators (+): 12-O-tetradecanoylphorbol-13-acetate (upregulates Ron protein expression) [Mus musculus]; chicken macrophage stimulating-protein (MSP, activates) [Gallus gallus]; hepatocyte growth factor-like protein (stimulates) [Homo sapiens]
Inhibitors (-): geldanamycin [Homo sapiens]; gemcitabine [Homo sapiens]; humanized monoclonal antibody (blocks the interaction of Ron with hepatocyte growth factor-like protein and diminishes Ron phosphorylation and its downstream signaling) [Homo sapiens]; humanized monoclonal antibody (significantly decreases tumor growth of murine xenografts from subcutaneously injected lung, colon, and pancreatic cancer cell lines in nude mice) [Mus musculus]; mouse monoclonal blocking antibody (increases apoptosis by 32% as compared to gemcitabine alone) [Homo sapiens]; siRNA (significantly reduces cancer cell proliferation, motility, and increases apoptotic susceptibility of colorectal carcinoma cells) [Homo sapiens]
Source tissue: adrenal gland [Mus musculus]; bone (ossification centers of developing bone) [Mus musculus]; breast cancer cell [Mus musculus]; breast cancer cell (overexpression of Ron) [Homo sapiens]; BxPC-3 cell (Ron is highly expressed) [Homo sapiens]; central nervous system [Mus musculus]; CFPAC-1 cell (Ron is highly expressed) [Homo sapiens]; colon [Mus musculus, Homo sapiens]; colonic cancer cell [Mus musculus, Homo sapiens]; DU-145 cell (Ron is highly expressed) [Homo sapiens]; embryo (expression during the process of implantation and placentation) [Mus musculus]; epididymis [Mus musculus]; epithelium [Mus musculus]; esophagus [Homo sapiens]; gastric cancer cell [Mus musculus]; gastrointestinal tract [Mus musculus]; hematopoietic stem cell [Mus musculus]; hepatocyte [Homo sapiens]; keratinocyte (foreskin) [Homo sapiens]; kidney [Mus musculus]; kidney cancer cell [Mus musculus]; Kupffer cell [Homo sapiens]; L3.6pl cell (Ron is highly expressed) [Homo sapiens]; liver [Homo sapiens]; liver (epression of Ron from day 12.5) [Mus musculus]; liver cancer cell [Mus musculus, Homo sapiens]; LNCaP cell (Ron is highly expressed) [Homo sapiens]; lung [Homo sapiens]; lung cancer cell [Mus musculus, Homo sapiens]; macrophage (Ron is expressed on alveolar and peritoneal and monocyte-derived macrophages) [Homo sapiens]; present in ductal breast carcinoma cells, epithelial tumor cells, stomach cancer cells, NSCLC cell line and SCLC cell line. Ron is highly expressed in FG cells. Ron is not expressed on circulating human monocytes and is absent from gall bladder [Homo sapiens]; present in hematopoietic cancer cells. Ron is highly expressed in 4964-PDA cells, 4964-LM cells, 5143-PDA cells and 5143-LM cells [Mus musculus]; ovary [Mus musculus]; ovary cancer cell (Ron and Met are significantly coexpressed. Also another short form Ron is present) [Homo sapiens]; pancreas (Ron is highly expressed in fetal pancreas as compared to adults. Also another short form Ron is present) [Homo sapiens]; pancreatic cancer cell [Mus musculus, Homo sapiens]; PC-3 cell (Ron is highly expressed) [Homo sapiens]; peripheral nervous system [Mus musculus]; placenta [Mus musculus]; prostate cancer cell [Homo sapiens]; small intestine [Homo sapiens]; stomach [Mus musculus]; stomach (Ron is highly expressed in fetal stomach as compared to adults) [Homo sapiens]; T-47D cell (Ron is highly expressed) [Homo sapiens]; testis [Mus musculus]; uterus [Mus musculus]; ZR-75-1 cell (Ron is highly expressed) [Homo sapiens]
Variants: D1232V (is more active than the wild-type, produces tumors in nude mice and is highly metastatic) [Mus musculus]; M1231T (equivalent tumor latency and 100% tumor formation as the wild-type) [Mus musculus]; M1254T (is more active than the wild-type, produces tumors in nude mice and is highly metastatic) [Mus musculus]; mouse model with total loss of Ron protein, mice are lethal at an early stage of embryo development, mice hemizygous for the deletion of Ron are viable and fertile, but display an enhanced response to inflammation, are more susceptible to endotoxic shock and display an impaired ability to regulate nitric oxide. Mouse model in which the extracellular and transmembrane domains of Ron are preserved, along with eight amino acids of the intracellular domain, while ablation of the cytoplasmic domain results in complete loss of Ron intracellular signaling, homozygous mice with this germline deletion are viable, fertile and display no gross phenotypic abnormalities, but show an enhanced response to both acute and cell-mediated inflammatory stimuli. Mutant with insertion of beta-galactosidase gene into exon 1 of the mouse Ron gene, so that transcription of the reporter arises from the endogenous reporter and translates from its own start site. Homozygous mice with this mutation are viable and phenotypic normal, but show ablation of activity of Ron [Mus musculus]
Subunits: heterodimer (1 * 150000 + 1 * 35000) [Homo sapiens]
Molecular weight: 35000 Da (1 * 150000 + 1 * 35000) [Homo sapiens]; 150000 Da (1 * 150000 + 1 * 35000) [Homo sapiens]; 185000 Da [Homo sapiens]
Cloning: stable expression of wild-type and constitutively active murine Ron mutants in NIH3T3 mouse fibrobalst cells [Mus musculus]
Application: medicine (Ron is a critical factor in tumorigenesis) [Mus musculus]; medicine (Ron is a critical factor in tumorigenesis and its inhibition, alone or in combination with current therapies, may prove beneficial in the treatment of cancer patients) [Homo sapiens]
Names used: macrophage stimulating 1-receptor [Homo sapiens]; MST1R [Homo sapiens]; Ron [Mus musculus, Homo sapiens, Rattus norvegicus, Bos taurus, Equus caballus, Macaca mulatta, Canis lupus, Strongylocentrotus purpuratus, Takifugu rubripes]; RON receptor tyrosine kinase [Mus musculus, Homo sapiens, Rattus norvegicus, Bos taurus, Equus caballus, Macaca mulatta, Canis lupus, Strongylocentrotus purpuratus, Takifugu rubripes]; sea receptor [Gallus gallus]; stem cell derived tyrosine kinase [Mus musculus]; STK [Mus musculus]